MNXR168996: reaction in the MetaNetX namespace

Reaction: glycine + docosanoate = N-docosanoylglycine + H2O
Mass and charge balanced.
Compounds:
- glycine (MNXM29; chebi:57305), C2H5NO2, charge 0, SMILES [NH3+]CC(=O)[O-]
- docosanoate (MNXM7102; chebi:23858), C22H43O2, charge -1, SMILES CCCCCCCCCCCCCCCCCCCCCC(=O)[O-]
- N-docosanoylglycine (MNXM43397; chebi:87410), C24H46NO3, charge -1, SMILES CCCCCCCCCCCCCCCCCCCCCC(=O)NCC(=O)[O-]
- H2O (WATER; mnx:WATER), H2O, charge 0, SMILES [H]O[H]

The same reaction in each source database:
- Rhea 47120: docosanoate + glycine = N-docosanoylglycine + H2O
